IRS4 (Homo sapiens): relations recorded in Comparative Toxicogenomics Database
This database curates links between chemicals and genes. Its gene-to-gene pairs are inferred by rule, often only because both genes are linked to the same chemical, so the cited papers may not show a direct effect.

IRS4 is affected by (+)-catechin [PMID 24763279]; CGP 52608 [PMID 28238834]; atrazine [PMID 18585445]; benzo[a]pyrene [PMID 22316170, 27901495]; bis(2-ethylhexyl) phthalate [PMID 31163220]; iron dichloride [PMID 35984750]; trichostatin A [PMID 24935251].
IRS4 is in a complex with RORA.